ASXL2: pathway-derived functional interactions
Reactome functional interaction network. Organism: Homo sapiens.

ASXL2 is functionally linked, without direction, to [same complex, shared input] BAP1.
ASXL2 is functionally linked, without direction, to [same complex] FOXK1, FOXK2, HCFC1, KDM1B, MBD5, MBD6, OGT, YY1.